“Pushmi-Pullyu” of DNA REPAIR: Clinical Synthetic Lethality
The “Pushmi-Pullyu” of DNA REPAIR: Clinical Synthetic Lethality. S. Percy Ivy, et al. Trends Cancer. ;2(11):646-656. PMC5527674, F1

During DNA replication, translation and transcription, as well as during epigenetic and post-translational modification, DNA is repaired using a number of pathways including HR, MMR, NER, BER, NHEJ, and TLS. DNA repair protein expression is sensitive to and modulated by hypoxia and oxia. In hypoxic conditions, DNA repair pathway protein expression is decreased in many instances, and NER, BER and NHEJ proteins involved in the DNA damage response are increased. The primary point of action for specific agents and inhibitors are indicated by repair pathways, damage response, and as a function of the stage of DNA replication and modification. During replication and repair, the hypoxic microenvironment may predispose to a loss of function phenotype.Abbreviations: HR, homologous recombination; MMR, mismatch repair; NER, nucleotide excision repair; BER, base excision repair; NHEJ, non-homologous end joining; TLS, translesion synthesis; RAD51, RAD51 recombinase; BRCA2, BRCA2, DNA repair associated; RAD51B/C, RAD51 paralogs B and C; XRCC3, X-ray repair cross complementing 3; RAD52, RAD52 homolog DNA repair protein; MLH1, mutL homolog 1; PMS1, postmeiotic segregation increased 1; MSH6, mutS homolog 6; RAD23B, RAD23 homolog B; APE1, apurinic/apyrimidinic endonuclease 1; OGG1, 8-oxoguanine DNA glycosylase; MYH, mutY DNA glycosylase; NEIL2, nei like DNA glycosylase 2; NUDT1, nudix hydrolase 1; XRCC6, X-ray repair cross complementing 6; XRCC5, XRCC5, X-ray repair cross complementing 5; DNA-PKcs, DNA-dependent protein kinase catalytic subunit; FANCD2, fanconi anemia complementation group D2; NBN, nibrin; ERCC1, excision repair cross-complementation group 1; XPA, xeroderma pigmentosum, complementation group A; XPC, xeroderma pigmentosum, complementation group C; POLI, DNA polymerase iota; i, inhibitor; ATRi, ataxia telangiectasia and Rad3-related kinase inhibitor ; ATMi, ataxia telangiectasia mutated kinase inhibitor ATM serine/threonine kinase inhibitor; DNA-PKi, DNA-dependent protein kinase inhibitor; POLE, DNA polymerase epsilon; ARID1a, AT-rich interaction domain 1A; EZH2i, enhancer of zeste homolog 2 inhibitor; PARPi, poly(ADP-ribose) polymerase inhibitor; CHEK1/2i, checkpoint kinase 1/2 inhibitor; chemo, chemotherapy; RT, radiotherapy; HDACi, histone deacetylase inhibitor

Possible Homo sapiens genes, matched automatically to the figure's text: PARP1, PARP2, PARP9, MDC1, BRCA1, TP53BP1, ATR, TOPBP1, ATM, RAD51, WEE1, CHEK1, CHEK2
